Candidate Homo sapiens genes, from OCR of the figure and alias matching: PDS5B, GABPA, NFE2L2, AHR, ARNT, MIA3, TGFB1, TGFB2, TGFB3

Caption: Diagram shows new mechanism of As3+ carcinogenesis. Under normal condition, either basal or ligand-activated AHR can translocate to nuclei where it form repressive complexes with other nuclear proteins to limit the expression of the genes in the pathways of TGFβ, Nrf2 and oncogenesis. The cells are in a state of tumor suppressive. Exposure of the cells to As3+ will disrupt the tumor suppressor-like activity of AHR, either through preventing the formation of repressive complexes and/or blocking recruitment of the repressive complexes to these oncogenic genes. Meanwhile, the reduced AHR binding to the DNA may also enhance the nuclear translocation and transcriptional regulation of these oncogenic transcription factors induced by As3+, such as Nrf2 and HIF1α, leading to active transcription and expression of oncogenes and genes in the TGFβ and Nrf2 signaling pathways, which promotes carcinogenesis or tumorigenesis.
Paper: Disruption of the tumor suppressor-like activity of aryl hydrocarbon receptor by arsenic in epithelial cells and human lung cancer. Yao Fu, et al. Int J Biol Sci. 2023;19(7). PMC10158013, F12
Pathway figure: Diagram shows new mechanism of As3+ carcinogenesis
